# Gpc4
Organism: Mus musculus
Protein name: Glypican-4

Receptors in cell-cell communication lists:
Ins1 (Insulin-1): listed by OmniPath ligrecextra; stimulation
Ins2 (Insulin-2): listed by OmniPath ligrecextra; stimulation
Lrrtm4 (Leucine-rich repeat transmembrane neuronal protein 4): listed by ConnectomeDB2025; inferred from the human pair; PMID 23911103
Ptprs (Receptor-type tyrosine-protein phosphatase S): listed by ConnectomeDB2025; inferred from the human pair; PMID 29934346